Possible Homo sapiens genes, matched automatically to the figure's text: SLC2A2

Caption: Current view of intestinal fructose metabolism in mice. Under conditions of low-dose dietary fructose (F) consumption, most of the fructose is metabolized by the Hers pathway appearing into portal circulation mainly as glucose (G), and the remaining as unmetabolized fructose. Conversely, under high-dose dietary fructose consumption, intestinal capacity is overwhelmed, leading to most of the fructose to spill over to the liver. Further work is needed to validate or refute this model in humans. G-6-Pase; glucose-6-phosphatase. This figure was created using Servier Medical Art.
Paper: Intestinal Fructose and Glucose Metabolism in Health and Disease. Beatriz Merino, et al. Nutrients. 2020 Jan;12(1):94. PMC7019254, Figure 2
Pathway figure: Current view of intestinal fructose metabolism in mice
